Regulator: ZNF461 (zinc finger protein 461)
Species: Homo sapiens
Database: CollecTRI2
Regulator class: DNA-binding transcription factor
Content: signed links from curated resources and from text mining of abstracts (ExTRI2); counts in brackets are statements of an increase or a decrease

Repressed targets (4):
- NR5A2 (nuclear receptor subfamily 5 group A member 2): GEREDB; PMID 19822197
- NR5A1 (nuclear receptor subfamily 5 group A member 1): ExTRI2; PMID 16595694
- CYP19A1 (cytochrome P450 family 19 subfamily A member 1): ExTRI2, GEREDB (0 up, 2 down); PMID 19822197
- CYP17A1 (cytochrome P450 family 17 subfamily A member 1): ExTRI2; PMID 16595694
